Organism: Homo sapiens
Type: enzyme
Location: Mitochondrion membrane; Multi-pass membrane protein
General function: Involved in hydrogen ion transmembrane transporter activity
Specific function: Mitochondrial membrane ATP synthase (F(1)F(0) ATP synthase or Complex V) produces ATP from ADP in the presence of a proton gradient across the membrane which is generated by electron transport complexes of the respiratory chain. F-type ATPases consist of two structural domains, F(1) - containing the extramembraneous catalytic core and F(0) - containing the membrane proton channel, linked together by a central stalk and a peripheral stalk. During catalysis, ATP synthesis in the catalytic domain of F(1) is coupled via a rotary mechanism of the central stalk subunits to proton translocation. Part of the complex F(0) domain. A homomeric c-ring of probably 10 subunits is part of the complex rotary element
Domains: ATP-synt_C (PF00137)

Associated metabolites
Adenosine triphosphate; ADP; Phosphate; Water

Gene Ontology
Component: proton-transporting two-sector atpase complex, proton-transporting domain; protein complex; proton-transporting atp synthase complex, coupling factor f(o); macromolecular complex
Function: transporter activity; transmembrane transporter activity; substrate-specific transmembrane transporter activity; ion transmembrane transporter activity; cation transmembrane transporter activity; inorganic cation transmembrane transporter activity; hydrogen ion transmembrane transporter activity; monovalent inorganic cation transmembrane transporter activity
Process: metabolic process; nitrogen compound metabolic process; cellular nitrogen compound metabolic process; nucleobase, nucleoside, nucleotide and nucleic acid metabolic process; nucleobase, nucleoside and nucleotide metabolic process; purine nucleoside triphosphate biosynthetic process; nucleoside phosphate metabolic process; nucleotide metabolic process; purine nucleotide metabolic process; purine nucleotide biosynthetic process; purine ribonucleoside triphosphate biosynthetic process; atp biosynthetic process; atp synthesis coupled proton transport

References
PMID 15489334, PMID 11230166, PMID 8328972, PMID 8485160, PMID 2883974

Protein: ATP synthase lipid-binding protein, mitochondrial (gene ATP5G1, UniProt P05496, HMDBP03265, locus 17q21.32); also called ATP synthase proteolipid P1, ATPase protein 9, ATPase subunit c